triokinase (At1g48430, UniProt C0Z2K3)

Organism: not recorded
EC: 2.7.1.28 

Reactions catalysed:
Adenosine triphosphate + Glyceraldehyde => Adenosine diphosphate + D-Glyceraldehyde 3-phosphate

Function:
Triokinase is a predicted protein in the cytosol theorized to catalyze the conversion of D-glyceraldehyde into D-glyceraldehyde 3-phosphate.